Organism: Saccharomyces cerevisiae S288C
Location: Endoplasmic reticulum membrane; Multi-pass membrane protein
General function: Involved in enzyme regulator activity
Specific function: Required for calcium regulation. May regulate calcium accumulation by a non-vacuole organelle. Also regulates the activity of CSH1 and SUR1 during mannosyl phosphorylinositol ceramide synthesis

Reactions:
2-Methylbutanal + NADPH + hydron => NADP + 2-methylbutan-1-ol
Phenylacetaldehyde + NADPH + hydron => NADP + 2-phenylethanol
3-methylbutanal + NADPH + hydron => NADP + isoamylol
isobutyraldehyde + NADPH + hydron => NADP + isobutanol

Metabolites:
Phenylacetaldehyde; Guanosine diphosphate mannose; NADPH; NADP; isobutyraldehyde; 2-Methylbutanal; 3-methylbutanal; 2-methylbutan-1-ol; isoamylol; isobutanol; inositol-P-ceramide C (C26); hydron

References:
PMID 8125941, PMID 7854312, PMID 7813418, PMID 8091864, PMID 2543907, PMID 12954640, PMID 16847258

Protein: Mannosyl phosphorylinositol ceramide synthase regulatory protein CSG2 (CSG2, YBR036C, UniProt P35206)